Organism: Arabidopsis thaliana
Source: PlantGSEA

Genes (13):
AT3G05640 AT2G20050 AT1G16220 AT3G02750 PP2C74 AT4G32950 AT1G79630 AT3G16800 AT3G06270 AT5G27930 AT5G01700 AT5G26010 AT1G03590

Gene list: PP2C-TYPE_PHOSPHATASES_GROUP_E
PP2C-type phosphatases ,Group E
Collection: other
